malaoxon
Drosophila melanogaster, Comparative Toxicogenomics Database, MeSH C100082

Interactions in context:
- ACHE protein affects the susceptibility to malaoxon (PMID 8016090)
- ACHE protein mutant form results in decreased susceptibility to malaoxon (PMID 8016090)
- MDR65 gene mutant form results in increased susceptibility to malaoxon (PMID 28803989)
- MDR65 mRNA results in decreased susceptibility to malaoxon (PMID 28803989)
